Relations of Homo sapiens LINC01727 in Comparative Toxicogenomics Database, through Pathway Commons

LINC01727 is affected by sodium arsenite [PMID 29301061].